Target: PGAP2
Organism: Homo sapiens
Identifier: Q9UHJ9
Protein name: Acyltransferase PGAP2

Regulation collected from pathway and interaction resources:
AR (Androgen receptor) regulates transcription of PGAP2 [HTRIdb; PMID 20610535]
E2F4 (Transcription factor E2F4) regulates transcription of PGAP2 [HTRIdb; PMID 17531812]
Binding partners, no direction known: CREB3L1 [HINT, HuRI, IntAct; PMID 26871637, 32296183]

Intercellular roles and location: intracellular, transmembrane